Curated chemical-gene interactions, Comparative Toxicogenomics Database
Organism: Sparus aurata

Effects on cell and tissue processes:
- [bisphenol A affects fatty acid derivative metabolic process] which results in decreased abundance of the compound, in Liver (PMID 29933238)
- [diisononyl phthalate affects fatty acid derivative metabolic process] which results in decreased abundance of the compound, in Liver (PMID 29933238)
- [diisononyl phthalate affects fatty acid derivative metabolic process] which results in increased abundance of the compound, in Brain (PMID 29933238)

Compound: N-oleoylethanolamine (MeSH C033595)
